3-beta-Hydroxysteroid Dehydrogenase Deficiency
Source: PathBank, through Pathway Commons. Organism: Homo sapiens.
Genes (11): AKR1C4, AKR1D1, CYP11A1, CYP11B1, CYP11B2, CYP17A1, CYP21A2, HSD11B1, HSD11B2, HSD3B1, HSD3B2
Small molecules (42): (20R)-17alpha,20-dihydroxycholesterol; (20R,22R)-20,22-dihydroxycholesterol; 11-dehydrocorticosterone; 11-deoxycorticosterone; 11-deoxycortisol; 11b,17a,21-Trihydroxypreg-nenolone; 11b,21-Dihydroxy-5b-pregnane-3,20-dione; 11b-Hydroxyprogesterone; 17,21-dihydroxy-5beta-pregnane-3,11,20-trione; 17alpha,21-dihydroxypregnenolone; 17alpha-hydroxypregnenolone; 17alpha-hydroxyprogesterone; 18-hydroxycorticosterone; 20-hydroxycholesterol; 21-Deoxycortisol; 21-Hydroxy-5b-pregnane-3,11,20-trione; 21-hydroxypregnenolone; 22b-Hydroxycholesterol; 3a,21-Dihydroxy-5b-pregnane-11,20-dione; 3alpha,11beta,21-Trihydroxy-20-oxo-5beta-pregnan-18-al; 3alpha-hydroxy-5beta-pregnan-20-one; 4-methylpentanal; 5alpha-pregnane-3,20-dione; 5beta-dihydroaldosterone; Dihydrocortisol; NAD(+); NADH; Tetrahydrocorticosterone; Urocortisone; acceptor; aldosterone; cholesterol; corticosterone; cortisol; cortisone; dioxygen; electron donor; hydron; pregnenolone; progesterone; tetrahydrocortisol; water
The pairs below are inferred automatically from reactions and complexes. Any citations are for those, not for the pair itself.

Relations between its molecules:
- AKR1C4 catalyses a step that precedes the step catalysed by AKR1D1 [PMID 18624455, 21570127].
- AKR1D1 catalyses a step that precedes the step catalysed by AKR1C4 [PMID 7508385, 11158055, 12543708, 12604236, 18624455].
- CYP11A1 catalyses a step that precedes the step catalysed by CYP17A1.
- CYP11B1 catalyses a step that precedes the step catalysed by CYP11B2.
- CYP17A1 catalyses a step that precedes the step catalysed by CYP11A1; CYP21A2 [PMID 1864962, 3038528, 3487786, 7893148, 10406467, 16541276 and 3 more]; HSD3B1 [PMID 1944309, 2243100, 2770297, 9536209, 9931027, 10406467 and 15 more].
- CYP21A2 catalyses a step that precedes the step catalysed by CYP17A1, HSD11B2, HSD3B1, HSD3B2.
- HSD3B1 catalyses a step that precedes the step catalysed by CYP17A1 [PMID 1714904, 1944309, 2243100, 2770297, 2843762, 8550762 and 8 more]; CYP21A2 [PMID 1496017, 1864962, 1944309, 2243100, 2770297, 3038528 and 6 more].
- HSD3B2 catalyses a step that precedes the step catalysed by HSD11B2.
- Each of Dihydrocortisol, 5beta-dihydroaldosterone is consumed under control of AKR1C4, AKR1D1.
- Each of 3a,21-Dihydroxy-5b-pregnane-11,20-dione, 11b,21-Dihydroxy-5b-pregnane-3,20-dione, tetrahydrocortisol, Urocortisone is consumed under control of AKR1C4.
- 11b,17a,21-Trihydroxypreg-nenolone is consumed under control of HSD3B2.
- Each of 11b-Hydroxyprogesterone, dioxygen is consumed under control of CYP21A2.
- Each of 21-Deoxycortisol, electron donor is consumed under control of CYP17A1, CYP21A2.
- Each of (20R,22R)-20,22-dihydroxycholesterol, 22b-Hydroxycholesterol, (20R)-17alpha,20-dihydroxycholesterol is consumed under control of CYP11A1.
- 20-hydroxycholesterol is consumed under control of CYP11A1, CYP17A1.
- acceptor is consumed under control of CYP17A1.
- Each of NAD(+), 21-hydroxypregnenolone is consumed under control of HSD3B1.
- cholesterol is consumed under control of CYP11A1 [PMID 3024157, 9578606, 10888668, 11226075, 16054388, 16199348 and 2 more].
- 18-hydroxycorticosterone is consumed under control of CYP11B2 [PMID 1594605, 2256920, 2592361, 9177280, 9360501, 9625333 and 2 more].
- pregnenolone is consumed under control of CYP17A1 [PMID 1714904, 2843762, 7893148, 8550762, 9326943, 9435441 and 14 more]; CYP21A2; HSD3B1 [PMID 1944309, 2243100, 2770297, 12832414, 16023337, 16054388].
- corticosterone is consumed under control of CYP11B1, HSD11B2.
- cortisone is consumed under control of AKR1D1 [PMID 25500266].
- 11-deoxycorticosterone is consumed under control of CYP11B1 [PMID 11196410, 16054388].
- progesterone is consumed under control of AKR1D1 [PMID 18624455, 30928400]; CYP11B2; CYP17A1 [PMID 1714904, 2843762, 7893148, 8550762, 9326943, 9435441 and 12 more]; CYP21A2 [PMID 1496017, 1864962, 3038528, 3267225, 3487786, 8518786 and 7 more].
- 3alpha-hydroxy-5beta-pregnan-20-one is consumed under control of AKR1C4 [PMID 12604236].
- 17alpha-hydroxyprogesterone is consumed under control of CYP11B1; CYP21A2 [PMID 1864962, 3038528, 3487786, 16541276, 18381579, 18381580 and 1 more].
- cortisol is consumed under control of AKR1D1 [PMID 21276783, 30928400]; HSD11B2 [PMID 1885595, 2889032, 7859916, 11673786, 15466942, 17515840 and 3 more]; HSD3B2.
- 17,21-dihydroxy-5beta-pregnane-3,11,20-trione is consumed under control of AKR1C4 [PMID 8543560]; AKR1D1.
- 17alpha,21-dihydroxypregnenolone is consumed under control of CYP11B1, CYP21A2, HSD3B1.
- 11-deoxycortisol is consumed under control of CYP11B1 [PMID 1594605, 1741400, 2022736, 2592361, 8506298, 8768848 and 8 more].
- 17alpha-hydroxypregnenolone is consumed under control of CYP21A2; HSD3B1 [PMID 1944309, 2243100, 2770297, 12205101, 12832414].
- 5alpha-pregnane-3,20-dione is consumed under control of AKR1C4 [PMID 7382504, 10998348, 12604236]; AKR1D1.
- Tetrahydrocorticosterone is consumed under control of AKR1C4, HSD11B1.
- Dihydrocortisol is used to produce cortisol, tetrahydrocortisol.
- Each of 3a,21-Dihydroxy-5b-pregnane-11,20-dione, 11-dehydrocorticosterone is used to produce 21-Hydroxy-5b-pregnane-3,11,20-trione.
- 11b,17a,21-Trihydroxypreg-nenolone is used to produce cortisol.
- 11b,21-Dihydroxy-5b-pregnane-3,20-dione is used to produce Tetrahydrocorticosterone.
- 11b-Hydroxyprogesterone is used to produce acceptor, corticosterone.
- 21-Deoxycortisol is used to produce 11b-Hydroxyprogesterone, acceptor, cortisol, electron donor.
- (20R,22R)-20,22-dihydroxycholesterol is used to produce 4-methylpentanal, pregnenolone [PMID 3024157, 9578606, 21636783].
- 20-hydroxycholesterol is used to produce (20R)-17alpha,20-dihydroxycholesterol, (20R,22R)-20,22-dihydroxycholesterol.
- electron donor is used to produce 11-deoxycorticosterone, 11-deoxycortisol, 17alpha-hydroxypregnenolone, 17alpha-hydroxyprogesterone, 21-hydroxypregnenolone, acceptor, corticosterone, cortisol, water.
- acceptor is used to produce 11b-Hydroxyprogesterone, electron donor.
- dioxygen is used to produce 11-deoxycorticosterone, acceptor, water.
- NAD(+) is used to produce NADH, hydron, progesterone.
- cholesterol is used to produce 20-hydroxycholesterol [PMID 1525048]; 22b-Hydroxycholesterol.
- 18-hydroxycorticosterone is used to produce aldosterone [PMID 2256920, 2592361].
- pregnenolone is used to produce 21-hydroxypregnenolone, NADH, acceptor, hydron; progesterone [PMID 16023337]; 17alpha-hydroxypregnenolone [PMID 7893148, 10406467].
- corticosterone is used to produce 11-dehydrocorticosterone, 11b,21-Dihydroxy-5b-pregnane-3,20-dione; 18-hydroxycorticosterone [PMID 2256920, 2592361].
- Each of cortisone, Urocortisone is used to produce 17,21-dihydroxy-5beta-pregnane-3,11,20-trione.
- 11-deoxycorticosterone is used to produce corticosterone [PMID 1741400, 2592361].
- progesterone is used to produce 11b-Hydroxyprogesterone, 5alpha-pregnane-3,20-dione, acceptor, water; 11-deoxycorticosterone [PMID 3038528, 3487786, 16541276, 18381579, 18381580]; 17alpha-hydroxyprogesterone [PMID 7893148, 10406467].
- 3alpha-hydroxy-5beta-pregnan-20-one is used to produce 5alpha-pregnane-3,20-dione.
- 17alpha-hydroxyprogesterone is used to produce 21-Deoxycortisol, acceptor; 11-deoxycortisol [PMID 3038528, 3487786, 16541276, 18381579, 18381580].
- cortisol is used to produce 11b,17a,21-Trihydroxypreg-nenolone, Dihydrocortisol; cortisone [PMID 1885595, 2889032, 7859916, 11673786, 15466942].
- 17,21-dihydroxy-5beta-pregnane-3,11,20-trione is used to produce Urocortisone, cortisone.
- 17alpha,21-dihydroxypregnenolone is used to produce 11-deoxycortisol, 11b,17a,21-Trihydroxypreg-nenolone, 17alpha-hydroxypregnenolone.
- 21-hydroxypregnenolone is used to produce 11-deoxycorticosterone.
- tetrahydrocortisol is used to produce Dihydrocortisol.
- 11-deoxycortisol is used to produce cortisol [PMID 1741400, 2592361, 9536209, 15755848].
- 17alpha-hydroxypregnenolone is used to produce 17alpha-hydroxyprogesterone [PMID 12205101]; 17alpha,21-dihydroxypregnenolone.
- 5alpha-pregnane-3,20-dione is used to produce 3alpha-hydroxy-5beta-pregnan-20-one, progesterone.
- 22b-Hydroxycholesterol is used to produce (20R,22R)-20,22-dihydroxycholesterol.
- (20R)-17alpha,20-dihydroxycholesterol is used to produce 17alpha-hydroxypregnenolone, 4-methylpentanal.
- 5beta-dihydroaldosterone is used to produce 3alpha,11beta,21-Trihydroxy-20-oxo-5beta-pregnan-18-al, aldosterone.
- Tetrahydrocorticosterone is used to produce 11b,21-Dihydroxy-5b-pregnane-3,20-dione, 3a,21-Dihydroxy-5b-pregnane-11,20-dione.
- AKR1C4 controls production of 11b,21-Dihydroxy-5b-pregnane-3,20-dione, 17,21-dihydroxy-5beta-pregnane-3,11,20-trione, 21-Hydroxy-5b-pregnane-3,11,20-trione, 3alpha,11beta,21-Trihydroxy-20-oxo-5beta-pregnan-18-al, 3alpha-hydroxy-5beta-pregnan-20-one, 5alpha-pregnane-3,20-dione, Dihydrocortisol, Tetrahydrocorticosterone, Urocortisone, tetrahydrocortisol.
- AKR1D1 controls production of 17,21-dihydroxy-5beta-pregnane-3,11,20-trione, Dihydrocortisol, aldosterone, cortisol, cortisone, progesterone; 5alpha-pregnane-3,20-dione [PMID 18624455].
- CYP11A1 controls production of (20R,22R)-20,22-dihydroxycholesterol [PMID 3024157, 9578606]; 17alpha-hydroxypregnenolone, 20-hydroxycholesterol, 22b-Hydroxycholesterol; pregnenolone [PMID 11226075, 16054388, 16232916, 19900470]; 4-methylpentanal [PMID 16232916].
- CYP11B1 controls production of 11b,17a,21-Trihydroxypreg-nenolone, 18-hydroxycorticosterone, 21-Deoxycortisol; corticosterone [PMID 16054388]; cortisol [PMID 1741400, 2592361, 9536209, 16054388, 19900470, 22172629].
- CYP11B2 controls production of 11b-Hydroxyprogesterone; aldosterone [PMID 1741400, 2256920, 2592361, 12525251, 12783697, 15731365 and 4 more].
- CYP17A1 controls production of (20R)-17alpha,20-dihydroxycholesterol, 11b-Hydroxyprogesterone, acceptor, electron donor; 17alpha-hydroxyprogesterone [PMID 7893148, 10406467, 16030167, 17194026, 17386955, 21427057 and 1 more]; 17alpha-hydroxypregnenolone [PMID 7893148, 10406467, 16030167, 17194026, 17386955, 29100959].
- CYP21A2 controls production of 17alpha,21-dihydroxypregnenolone, 17alpha-hydroxypregnenolone, 21-hydroxypregnenolone, acceptor, corticosterone, cortisol, water; 11-deoxycorticosterone [PMID 1864962, 3038528, 3487786, 16541276, 17194026, 18381579 and 1 more]; 11-deoxycortisol [PMID 1864962, 3038528, 3487786, 16541276, 18381579, 18381580].
- HSD11B1 controls production of 3a,21-Dihydroxy-5b-pregnane-11,20-dione.
- HSD11B2 controls production of cortisone [PMID 1885595, 2889032, 7859916, 11673786, 15466942, 17515840 and 2 more]; 11-dehydrocorticosterone.
- HSD3B1 controls production of 11-deoxycorticosterone, 11-deoxycortisol, NADH, hydron; progesterone [PMID 1944309, 2243100, 2770297, 12832414, 16023337, 16054388]; 17alpha-hydroxyprogesterone [PMID 2243100, 12205101].
- HSD3B2 controls production of 11b,17a,21-Trihydroxypreg-nenolone, cortisol.
- 11b-Hydroxyprogesterone reacts with electron donor.
- 21-Deoxycortisol reacts with acceptor, electron donor.
- electron donor reacts with 17alpha-hydroxyprogesterone, dioxygen, pregnenolone, progesterone.
- dioxygen reacts with progesterone.
- NAD(+) reacts with pregnenolone.